MIR106B (microRNA 106b)
Signalling relations curated in SPIKE. Organism: Homo sapiens.

Member of: mir-17 (family)
Downstream: MIR106B inhibits (-) E2F1. Luciferase activity assay [Li 2009, PMID 19486339]
Downstream: MIR106B inhibits (-) CDKN1A. Luciferase activity assay [Wan 2011, PMID 21741842] [Braun 2008, PMID 19074875] [Kan 2009, PMID 19422085]
Downstream: MIR106B inhibits (-) ITCH. Luciferase activity assay [Sampath 2009, PMID 19096009]